Target: SLC26A3
Organism: Homo sapiens
Identifier: P40879
Protein name: Chloride anion exchanger

Regulation collected from pathway and interaction resources:
- ATM (Serine-protein kinase ATM) acts on SLC26A3 [SPIKE; PMID 17525332]
- NHERF1 (Na(+)/H(+) exchange regulatory cofactor NHE-RF1) acts on SLC26A3 [HPRD, PDZBase; PMID 12369822]
- Signalling regulators without a cited paper, each activates SLC26A3: IFNG, POU2F2 [Wang]
- FOS (Protein c-Fos) induces transcription of SLC26A3 [ExTRI, NTNU.Curated, PAZAR, DoRothEA confidence D; PMID 1700011, 22159277]
- JUN (Transcription factor Jun) induces transcription of SLC26A3 [ExTRI, NTNU.Curated; PMID 1700011, 22159277]
- CIITA (MHC class II transactivator) induces transcription of SLC26A3 [TRRUST; PMID 9300700]
- ESR1 (Estrogen receptor) regulates transcription of SLC26A3 [HTRIdb; PMID 18414489]
- ETS1 (Protein C-ets-1) induces transcription of SLC26A3 [RegNetwork, SIGNOR, TRED, TRRUST, DoRothEA confidence A; PMID 7935445]
- GATA1 (Erythroid transcription factor) induces transcription of SLC26A3 [NTNU.Curated; PMID 17761837]
- HNF4A (Hepatocyte nuclear factor 4-alpha) induces transcription of SLC26A3 [ARACNe-GTEx, ExTRI, NTNU.Curated, PAZAR, TRRUST, DoRothEA confidence A; PMID 17761837]
- POU2F1 (POU domain, class 2, transcription factor 1) induces transcription of SLC26A3 [ExTRI, NTNU.Curated; PMID 1560002]
- YY1 (Transcriptional repressor protein YY1) induces transcription of SLC26A3 [ExTRI, NTNU.Curated, TRRUST, DoRothEA confidence D; PMID 17761837]
- hsa-miR-494-3p targets the mRNA of SLC26A3 [miRTarBase; PMID 24177028]
- Small molecules without a cited paper, each acts on SLC26A3: 53235510, 67462786, 71621331 [CancerDrugsDB]
- Binding partners, no direction known: NHERF2 [DOMINO, IntAct, Lit-BM-17, SPIKE; PMID 12369822]

Intercellular roles and location: cell surface, extracellular, plasma membrane, receptor, transmembrane, transporter